Drug: Crufomate (USAN/INN)
KEGG drug D03610

Properties:
- Formula: C12H19ClNO3P
- Exact mass: 291.0791
- Mol weight: 291.71

Efficacy:
- Anthelmintic (veterinary)

Comment:
- Same as: C18972

Cross-references:
- CAS: 299-86-5
- PubChem: 17397718
- ChEBI: 82111
- LigandBox: D03610
- J-GLOBAL: J5.472K
